A biochemical reaction

Equation
Taurocholate + L-Amino acid <=> Amino acid---bile acid amidate + Taurine

The reaction described above: conjugated bile acid:L-amino acid N-acyltransferase
KEGG reaction R13689
